# probable transcriptional regulator (PA2696)

Organism: Pseudomonas aeruginosa PAO1
Location: Cytoplasmic
General function: regulation of transcription, DNA-templated
Specific function: sequence-specific DNA binding transcription factor activity, sequence-specific DNA binding, DNA binding